Gene cluster studied by experiment.
Organism: Vibrio pelagius WXL662
Genome: NZ_CP090615.1, 881004-916339
Loci: LZI70_17630-LZI70_17755
Evidence: recombinant protein expression, qRT-PCR
PMID: 36409133

Genes in order:

LZI70_RS17655, 11-1186 (-): transporter, TC 2.A.1.81.1
LZI70_RS17660, 1347-2243 (+): transcription factor, HTH_1,DBD-SUPERFAMILY + 0040517
LZI70_RS17665, 2439-4205 (-): transporter, TC 2.A.21.3.13
LZI70_RS17670, 5205-5879 (+): transporter, TC 1.B.35.1.4
LZI70_RS17675, 5999-6718 (-): transcription factor, GntR,DBD-SUPERFAMILY + 0037767
LZI70_RS17680, 7383-8114 (+): transcription factor, GntR,DBD-SUPERFAMILY + 0039384
LZI70_RS17685, 8178-9563 (+): MATE family efflux transporter
LZI70_RS17690, 9608-10582 (-): DHH family phosphoesterase
LZI70_RS17695, 10834-11598 (-): transporter, TC 3.A.1.14.7
LZI70_RS17700, 11611-12561 (-): transporter, TC 3.A.1.14.18
LZI70_RS17705, 12554-13507 (-): transporter, TC 3.A.1.14.21
LZI70_RS17710, 13604-14539 (-): signal transduction protein, Peripla_BP_2
LZI70_RS17715, 15212-15421 (+): hypothetical protein
LZI70_RS17720, 15676-17826 (-): CAZyme, PL17_2 + PL17
LZI70_RS17725, 17829-20012 (-): CAZyme, PL17_2 + PL17
LZI70_RS17730, 20345-20680 (+): signal transduction protein, AraC_binding
LZI70_RS17735, 20715-21653 (+): signal transduction protein, PfkB
LZI70_RS17740, 21784-22410 (+): bifunctional 4-hydroxy-2-oxoglutarate aldolase/2-dehydro-3-deoxy-phosphogluconate aldolase
LZI70_RS17745, 22884-24641 (+): transporter, TC 2.A.21.3.11
LZI70_RS17750, 24802-25395 (-): hypothetical protein
LZI70_RS17755, 25688-26185 (-): copper-resistant cuproprotein CopI
LZI70_RS17760, 26258-29377 (-): transporter, TC 2.A.6.1.4
LZI70_RS17765, 29380-31092 (-): transporter, TC 2.A.6.1.8
LZI70_RS17770, 31102-32529 (-): TolC family protein
LZI70_RS17775, 32662-33069 (-): hypothetical protein
LZI70_RS17780, 33401-35336 (+): transporter, TC 1.B.52.2.1

This is Alginate degradation locus of Vibrio pelagius WXL662 (PUL0692).